Reaction: 1,2-Diacyl-sn-glycerol(22:6(4Z,7Z,10Z,13Z,16Z,19Z)/20:5(5Z,8Z,11Z,14Z,17Z)) (MNXM1091585) + Phosphatidylethanolamine(18:0/20:4(5Z,8Z,11Z,14Z)) (MNXM1093872) = Triacylglycerol (22:6(4Z,7Z,10Z,13Z,16Z,19Z)/20:5(5Z,8Z,11Z,14Z,17Z)/20:4(5Z,8Z,11Z,14Z)) (MNXM1094235) + 1-octadecanoyl-sn-glycero-3-phosphoethanolamine (MNXM722840)
Not balanced or not checked.
Compounds:
- 1,2-Diacyl-sn-glycerol(22:6(4Z,7Z,10Z,13Z,16Z,19Z)/20:5(5Z,8Z,11Z,14Z,17Z)) (MNXM1091585; biggM:12dgr226n3205n3)
- Phosphatidylethanolamine(18:0/20:4(5Z,8Z,11Z,14Z)) (MNXM1093872; biggM:pe180204n6)
- Triacylglycerol (22:6(4Z,7Z,10Z,13Z,16Z,19Z)/20:5(5Z,8Z,11Z,14Z,17Z)/20:4(5Z,8Z,11Z,14Z)) (MNXM1094235; biggM:tag226n3205n3204n6)
- 1-octadecanoyl-sn-glycero-3-phosphoethanolamine (MNXM722840; chebi:75036), C23H48NO7P, charge 0, SMILES CCCCCCCCCCCCCCCCCC(=O)OC[C@@H](O)COP(=O)([O-])OCC[NH3+]

The same reaction in each source database:
- BiGG: 1-Acyl-sn-glycero-3-phosphoethanolamine (n-C18:0) + Triacylglycerol (22:6(4Z,7Z,10Z,13Z,16Z,19Z)/20:5(5Z,8Z,11Z,14Z,17Z)/20:4(5Z,8Z,11Z,14Z)) = 1,2-Diacyl-sn-glycerol(22:6(4Z,7Z,10Z,13Z,16Z,19Z)/20:5(5Z,8Z,11Z,14Z,17Z)) + Phosphatidylethanolamine(18:0/20:4(5Z,8Z,11Z,14Z))

Names: Phospholipid: diacylglycerol acyltransferase (22:6(4Z,7Z,10Z,13Z,16Z,19Z)/20:5(5Z,8Z,11Z,14Z,17Z)/20:4(5Z,8Z,11Z,14Z))

Source identifiers: BiGG PLDAGAT_DHA_EPA_ARA_PE_12_c
MetaNetX MNXR161062
